A biochemical reaction

Equation:
4-Aminobutanoate + 2-Oxoglutarate <=> Succinate semialdehyde + L-Glutamate

Compounds:
* L-Glutamate (C00025, C5H9NO4)
* 2-Oxoglutarate (C00026, C5H6O5)
* Succinate semialdehyde (C00232, C4H6O3)
* 4-Aminobutanoate (C00334, C4H9NO2)

Substrate-product pairs:
* L-Glutamate / 2-Oxoglutarate (RC00006)
* Succinate semialdehyde / 4-Aminobutanoate (RC00062)

Pathways:
* Alanine, aspartate and glutamate metabolism (map00250)
* Butanoate metabolism (map00650)
* Metabolic pathways (map01100)
* Microbial metabolism in diverse environments (map01120)

Modules:
* GABA (gamma-Aminobutyrate) shunt (M00027)

The reaction described above: 4-aminobutanoate:2-oxoglutarate aminotransferase
KEGG reaction R01648

Enzymes:
* 4-aminobutyrate---2-oxoglutarate transaminase (EC 2.6.1.19)

Orthologs:
* 4-aminobutyrate aminotransferase (puuE, K00823): E. coli puuE
* 4-aminobutyrate aminotransferase / (S)-3-amino-2-methylpropionate transaminase / 5-aminovalerate transaminase (gabT, K07250): E. coli gabT
* 4-aminobutyrate aminotransferase / (S)-3-amino-2-methylpropionate transaminase (ABAT, K13524): human ABAT; budding yeast UGA1
* 5-aminovalerate/4-aminobutyrate aminotransferase (davT, gabT, K14268)

Cross-references:
* RHEA: 23355
